ANXA3: innate immunity interactions
Curated in InnateDB. Organism: Homo sapiens.

- ISG15 physically interacts with ANXA3 (physical interaction). coimmunoprecipitation, epithelial cell, cervical cancer cell line, PMID 16009940